Organism: Escherichia fergusonii (strain ATCC 35469 / DSM 13698 / CCUG 18766 / IAM 14443 / JCM 21226 / LMG 7866 / NBRC 102419 / NCTC 12128 / CDC 0568-73)

Sub-pathway: precorrin-2 from uroporphyrinogen III
Step 1 of 1: Siroheme synthase, gene cysG (EFER_3340), UniProt B7LS75, EC 2.1.1.107, 1.3.1.76, 4.99.1.4
  uroporphyrinogen III + 2 S-adenosyl-L-methionine = precorrin-2 + 2 S-adenosyl-L-homocysteine + H(+) [RHEA:32459]
  precorrin-2 + NAD(+) = sirohydrochlorin + NADH + 2 H(+) [RHEA:15613]
  siroheme + 2 H(+) = sirohydrochlorin + Fe(2+) [RHEA:24360]
  Evidence for the pathway: by sequence model

Sub-pathway: sirohydrochlorin from precorrin-2
Step 1 of 1: Siroheme synthase, gene cysG (EFER_3340), UniProt B7LS75, EC 2.1.1.107, 1.3.1.76, 4.99.1.4
  uroporphyrinogen III + 2 S-adenosyl-L-methionine = precorrin-2 + 2 S-adenosyl-L-homocysteine + H(+) [RHEA:32459]
  precorrin-2 + NAD(+) = sirohydrochlorin + NADH + 2 H(+) [RHEA:15613]
  siroheme + 2 H(+) = sirohydrochlorin + Fe(2+) [RHEA:24360]
  Evidence for the pathway: by sequence model

Pathway: adenosylcobalamin biosynthesis (cofactor biosynthesis) in Escherichia fergusonii (strain ATCC 35469 / DSM 13698 / CCUG 18766 / IAM 14443 / JCM 21226 / LMG 7866 / NBRC 102419 / NCTC 12128 / CDC 0568-73).
